Candidate Homo sapiens genes, from OCR of the figure and alias matching: APP, ADO, ME2

Caption: Late steps of AdoCbl biosynthesis in S. enterica serovar Typhimurium. The model shows the late steps of AdoCbl biosynthesis via the de novo biosynthetic pathway of the corrin ring (CobD, CbiB sequence), or via the Cbi assimilatory pathway (CobA, CobU kinase sequence). Enzymes catalyzing each step are in boldface and shown below each corresponding reaction. The enzyme not found in archaea is CobU. At the left, OUT is the periplasm and IN is the cytoplasm. The transport system that translocates Cbi across the cytoplasmic membrane is illustrated by the overlapping open rectangles. Intermediates and final product are identified by boxed abbreviations below each compound. Abbreviations: AP-P, aminopropanol phosphate; AdoCby, adenosylcobyric acid; AdoCbl, adenosylcobalamin; AdoCbi, adenosylcobinamide; AdoCbi-P, adenosylcobinamide-P; AdoCbi-GDP, adenosylcobinamide-GDP; Cbi, cobinamide; Me2Bza, 5,6-dimethylbenzimidazole; Thr-P, threonine phosphate.
Paper: Identification of an Alternative Nucleoside Triphosphate: 5′-Deoxyadenosylcobinamide Phosphate Nucleotidyltransferase in Methanobacterium thermoautotrophicum ΔH. Michael G. Thomas, et al. J Bacteriol. 2000 Aug;182(15):4227-4233. PMC101920, F1
Pathway figure: Late steps of AdoCbl biosynthesis in S
